# 8-Demethyl-8-formylriboflavin 5'-phosphate + H2O + Acceptor <=> 8-Carboxy-8-demethylriboflavin 5'-phosphate + Reduced acceptor
KEGG reaction R11962

[Equation]
8-Demethyl-8-formylriboflavin 5'-phosphate + H2O + Acceptor <=> 8-Carboxy-8-demethylriboflavin 5'-phosphate + Reduced acceptor

[Compounds]
  H2O (C00001, H2O)
  Acceptor (C00028)
  Reduced acceptor (C00030)
  8-Demethyl-8-formylriboflavin 5'-phosphate (C21803, C17H19N4O10P)
  8-Carboxy-8-demethylriboflavin 5'-phosphate (C21804, C17H19N4O11P)

[Substrate-product pairs]
  8-Demethyl-8-formylriboflavin 5'-phosphate / 8-Carboxy-8-demethylriboflavin 5'-phosphate (RC00075)

[Pathways]
  Biosynthesis of various antibiotics (map00998)
  Metabolic pathways (map01100)
  Biosynthesis of secondary metabolites (map01110)

[Modules]
  Roseoflavin biosynthesis, FMN => roseoflavin (M00890)

[Enzymes]
  8-demethyl-8-aminoriboflavin-5'-phosphate synthase (EC 2.6.1.114)

[Orthologs]
  8-demethyl-8-aminoriboflavin-5'-phosphate synthase (rosB, K22598)

[Comment]
  a part of three-step reaction (see R11960, R11961+R11962+R11963)
